2-methoxyestrone
organism not stated, Comparative Toxicogenomics Database, MeSH C003655

Interactions in context:
- [[CYP1A1 protein results in increased hydroxylation of Estrone] which results in increased chemical synthesis of 2-hydroxyestrone] which results in increased abundance of 2-methoxyestrone (PMID 28985473)
